MMP1 (matrix metallopeptidase 1 (interstitial collagenase))
Signalling relations curated in SPIKE. Organism: Homo sapiens.

Member of: MMPs (family)
Upstream: MIR222 inhibits (-) MMP1. Luciferase activity assay [Liu 2009, PMID 19487542]
Upstream: LEF/TCF-BETA CATENIN activates (+) MMP1 by transcription regulation [Jean 2009, PMID 19336574]
Upstream: AP-1_I regulates (effect not stated) MMP1 by transcription regulation [Tower 2003, PMID 14519134]
Interacts with: BSG (IP) [PMID 16189514]; BCAN (IP) [PMID 16189514]; MMP7 (IP) [PMID 16189514]; TIMP1 (IP) [PMID 16189514]